Pathway figure: Dysregulation of mTOR Signaling after Brain Ischemia
Paper: Dysregulation of mTOR Signaling after Brain Ischemia. Mario Villa-González, et al. Int J Mol Sci. 2022 Mar;23(5):2814. PMC8911477, F3
Candidate Homo sapiens genes, from OCR of the figure and alias matching: IGF1, BDNF, TSC2, TSC1, RHEB

Caption: Upstream mTORCs pathways. Solid arrows show direct interactions between proteins and dashed arrows indicate the presence of other unrepresented mediators. The canonical PI3K/Akt pathway regulates mTORC1 activity through the binding of trophic and growth factors (BDNF, VEGF, IGF-1 among others) to RTK/GPCR-specific receptors. PI3K activation upregulates Akt by phosphorylation of Thr308. Full Akt activity requires the phosphorylation of Ser473 by mTORC2. Active Akt inhibits the tuberous sclerosis complex (TSC), which leads to induction of the GTPase Rheb, allowing activation of mTORC1. Amino acid availability leads to the translocation of mTORC1 to the lysosome membrane, which in turn allows its activation by Rheb. The AMPK pathway is activated in low-energetic states (AMP/ATP and ADP/ATP ratios increase). This activation requires the phosphorylation of Thr172 by LKB1. Active AMPK reduces mTORC1 activity through two distinct mechanisms, namely phosphorylation of Raptor at Ser722/792 and phosphorylation of TSC2 at Ser1387. Hypoxia induces an increase in REDD1, which downregulates mTORC1 by destabilizing TSC. Furthermore, mTORC2 activity is regulated by the presence of growth factors, neurotransmitters, and hormones, which all activate PI3K by binding to RTK/GPCRs.
